MIBiG BGC0002147: bohemamine A, bohemamine B, bohemamine C

Organism: Streptomyces sp. CB02009 (NCBI taxon 1703938)
Biosynthetic class: NRPS, Type I
Locus: LIVV01000003.1, positions 277298-306085
Annotation: completeness unknown, quality questionable.

Compounds
- bohemamine A
- bohemamine B
- bohemamine C

Genes, in cluster order
- AMK27_13870 (OKJ62368.1): Clp protease ClpP
- clpP (AMK27_13875, OKJ61993.1): Clp protease. EC 3.4.21.92
- AMK27_13880 (OKJ61994.1): dienelactone hydrolase
- AMK27_13885 (OKJ62369.1): hypothetical protein. predicted role: biosynthetic, additional; domains ThiF
- AMK27_13890 (OKJ61995.1): hypothetical protein
- AMK27_13895 (OKJ61996.1): hypothetical protein. predicted role: biosynthetic, additional
- AMK27_13900 (OKJ61997.1): short-chain dehydrogenase. predicted role: biosynthetic, additional; domain order PKS_KR
- AMK27_13905 (OKJ61998.1): hypothetical protein
- AMK27_13910 (OKJ61999.1): peptide synthetase. predicted role: biosynthetic; domain order Condensation_Starter - AMP-binding - PCP - Condensation_DCL - AMP-binding - PCP - Thioesterase
- AMK27_13915 (OKJ62000.1): FAD-dependent monooxygenase. predicted role: other
- AMK27_13920 (OKJ62001.1): pyruvate dehydrogenase. predicted role: biosynthetic, additional; domains DXP_synthase_N
- AMK27_13925 (OKJ62370.1): 2-oxoisovalerate dehydrogenase. predicted role: biosynthetic, additional
- AMK27_13930 (OKJ62002.1): hypothetical protein
- AMK27_13935 (OKJ62003.1): acyl-CoA dehydrogenase. predicted role: biosynthetic, additional; domains Acyl-CoA_dh_N, Acyl-CoA_dh_M, Acyl-CoA_dh_1
- AMK27_13940 (OKJ62004.1): hypothetical protein
- AMK27_13945 (OKJ62371.1): transcriptional regulator. predicted role: regulatory

References: PMID 32463693, doi:10.1021/acs.orglett.0c01224